Curated chemical-gene interactions, Comparative Toxicogenomics Database
Organism: Pelophylax ridibundus

Interactions in context:
- [propamocarb co-treated with the compound] results in decreased activity of ACHE protein (PMID 18585479)
- [propamocarb co-treated with the compound] results in decreased activity of SOD1 protein (PMID 18585479)
- [propamocarb co-treated with the compound] results in decreased activity of SOD2 protein (PMID 18585479)

Compound: mancozeb (MeSH C013099)
